Altered brain morphology leads to Impairment, Learning and memory
Key event relationship 3112, AOP-Wiki
Upstream event: Altered brain morphology
Downstream event: Impairment, Learning and memory

Part of:
- Retinoic acid receptor agonism during neurodevelopment leading to impaired learning and memory (AOP 520)